MIR185: innate immunity interactions
Curated in InnateDB. Organism: Homo sapiens.

EGR1 interacts with MIR185 (physical association; MIR185 dna). chromatin immunoprecipitation assay, lymphocyte, chronic myeloid leukemia cell line, PMID 20811575